# ANXA3 (annexin A3)

Organism: Homo sapiens
Source: CollecTRI2
Regulator class: other regulator or complex
Content: signed links from curated resources and from text mining of abstracts (ExTRI2); counts in brackets are statements of an increase or a decrease

Repressed targets (1):
- CASP3 (caspase 3): SIGNOR (0 up, 3 down); PMID 30998268
